Sodium sulfate
KEGG compound C13199

Properties:
* Formula: Na2SO4
* Exact mass: 141.9313
* Mol weight: 142.04

Comment:
* Same as: D01732

Cross-references:
* CAS: 7757-82-6
* PubChem: 585943
* ChEBI: 32149
* J-GLOBAL: J44.043D
